Reaction: N(pros)-methyl-L-histidine (MNXM739680) [side 1] + L-phenylalanine (MNXM741664) [side 2] = N(pros)-methyl-L-histidine (MNXM739680) [side 2] + L-phenylalanine (MNXM741664) [side 1]
Mass and charge balanced. Transport between compartments.
Compounds:
- N(pros)-methyl-L-histidine (MNXM739680; chebi:143076), C7H11N3O2, charge 0, SMILES CN1C=NC=C1C[C@H]([NH3+])C(=O)[O-]
- L-phenylalanine (MNXM741664; chebi:58095), C9H11NO2, charge 0, SMILES [NH3+][C@@H](CC1=CC=CC=C1)C(=O)[O-]

The same reaction in each source database:
- BiGG: L-Phenylalanine [extracellular] + 3-Methylhistidine [cytosol] = L-Phenylalanine [cytosol] + 3-Methylhistidine [extracellular]
- VMH: L-phenylalanine [cytosol] + 3-Methylhistidine [extracellular] => L-phenylalanine [extracellular] + 3-Methylhistidine [cytosol]

Names: Transport of Methyl-Histidine by System L Transport (Lat2)

Source identifiers: BiGG 3MHISt3, VMH 3MHISt3
MetaNetX MNXR153974
